Left side:
- a neolactoside IV(3)-beta-GlcNAc-nLc4Cer(d18:1(4E)) [β-D-GlcpNAc-(1→3)-β-D-Galp-(1→4)-β-D-GlcpNAc-(1→3)-β-D-Galp-(1→4)-β-D-Glcp-(1↔1')-Cer]: CHEBI:142448; formula C53H92N3O28R, charge 0; SMILES *C(=O)N[C@@H](CO[C@@H]1O[C@H](CO)[C@@H](O[C@@H]2O[C@H](CO)[C@H](O)[C@H](O[C@@H]3O[C@H](CO)[C@@H](O[C@@H]4O[C@H](CO)[C@H](O)[C@H](O[C@@H]5O[C@H](CO)[C@@H](O)[C@H](O)[C@H]5NC(C)=O)[C@H]4O)[C@H](O)[C@H]3NC(C)=O)[C@H]2O)[C@H](O)[C@H]1O)[C@H](O)/C=C/CCCCCCCCCCCCC
- UDP-alpha-D-galactose [UDP-α-D-galactose(2−)]: CHEBI:66914; formula C15H22N2O17P2, charge -2; SMILES O=c1ccn([C@@H]2O[C@H](COP(=O)([O-])OP(=O)([O-])O[C@H]3O[C@H](CO)[C@H](O)[C@H](O)[C@H]3O)[C@@H](O)[C@H]2O)c(=O)[nH]1
Right side:
- a neolactoside nLc6Cer(d18:1(4E)) [β-D-Gal-(1→4)-β-D-GlcNAc-(1→3)-β-D-Gal-(1→4)-β-D-GlcNAc-(1→3)-β-D-Gal-(1→4)-β-D-Glc-(1↔1')-Cer]: CHEBI:61610; formula C59H102N3O33R, charge 0; SMILES *C(=O)N[C@@H](CO[C@@H]1O[C@H](CO)[C@@H](O[C@@H]2O[C@H](CO)[C@H](O)[C@H](O[C@@H]3O[C@H](CO)[C@@H](O[C@@H]4O[C@H](CO)[C@H](O)[C@H](O[C@@H]5O[C@H](CO)[C@@H](O[C@@H]6O[C@H](CO)[C@H](O)[C@H](O)[C@H]6O)[C@H](O)[C@H]5NC(C)=O)[C@H]4O)[C@H](O)[C@H]3NC(C)=O)[C@H]2O)[C@H](O)[C@H]1O)[C@H](O)/C=C/CCCCCCCCCCCCC
- UDP [UDP(3−)]: CHEBI:58223; formula C9H11N2O12P2, charge -3; SMILES O=c1ccn([C@@H]2O[C@H](COP(=O)([O-])OP(=O)([O-])[O-])[C@@H](O)[C@H]2O)c(=O)[nH]1
- H(+) [hydron]: CHEBI:15378; formula H, charge 1; SMILES [H+]
Reaction SMILES (left to right): *C(=O)N[C@@H](CO[C@@H]1O[C@H](CO)[C@@H](O[C@@H]2O[C@H](CO)[C@H](O)[C@H](O[C@@H]3O[C@H](CO)[C@@H](O[C@@H]4O[C@H](CO)[C@H](O)[C@H](O[C@@H]5O[C@H](CO)[C@@H](O)[C@H](O)[C@H]5NC(C)=O)[C@H]4O)[C@H](O)[C@H]3NC(C)=O)[C@H]2O)[C@H](O)[C@H]1O)[C@H](O)/C=C/CCCCCCCCCCCCC.O=C1C=CN([C@@H]2O[C@H](COP(=O)([O-])OP(=O)([O-])O[C@H]3O[C@H](CO)[C@H](O)[C@H](O)[C@H]3O)[C@@H](O)[C@H]2O)C(=O)N1>>*C(=O)N[C@@H](CO[C@@H]1O[C@H](CO)[C@@H](O[C@@H]2O[C@H](CO)[C@H](O)[C@H](O[C@@H]3O[C@H](CO)[C@@H](O[C@@H]4O[C@H](CO)[C@H](O)[C@H](O[C@@H]5O[C@H](CO)[C@@H](O[C@@H]6O[C@H](CO)[C@H](O)[C@H](O)[C@H]6O)[C@H](O)[C@H]5NC(C)=O)[C@H]4O)[C@H](O)[C@H]3NC(C)=O)[C@H]2O)[C@H](O)[C@H]1O)[C@H](O)/C=C/CCCCCCCCCCCCC.O=C1C=CN([C@@H]2O[C@H](COP(=O)([O-])OP(=O)([O-])[O-])[C@@H](O)[C@H]2O)C(=O)N1.[H+]
Status: preliminary, chemically balanced.

These participants make up RHEA:83447: a neolactoside IV(3)-beta-GlcNAc-nLc4Cer(d18:1(4E)) + UDP-alpha-D-galactose = a neolactoside nLc6Cer(d18:1(4E)) + UDP + H(+)
Comment: Inferred from experimental evidence in RHEA:62548
Specific form of: a neolactoside IV(3)-beta-GlcNAc-nLc4Cer + UDP-alpha-D-galactose = a neolactoside nLc6Cer + UDP + H(+) (RHEA:62548)
